4alpha-Methylfecosterol (Homo sapiens): relations recorded in HumanCyc
These relations were computed from reaction records, so a cited paper may support only one of the underlying steps.

4alpha-Methylfecosterol is used to produce 4alpha-methyl-5alpha-ergosta-8,14,24(28)-trien-3beta-ol.